VAMP8: pathway-derived functional interactions
Reactome functional interaction network. Organism: Homo sapiens.

VAMP8 acts on and is acted on by [catalysis, same complex, shared input] SNAP23, STX4.
VAMP8 is functionally linked, without direction, to [same complex, shared input] AAK1, ACTR2, ACTR3, AMPH, AP2A1, AP2A2, AP2B1, AP2M1, AP2S1, ARPC1A, ARPC2, ARPC3, ARPC4, ARPC5, BIN1, CLTA, CLTB, CLTC, CLTCL1, CTTN, DNAJC6, DNM2, EPS15, FCHO1, FCHO2, FNBP1, FNBP1L, GAK, GAPVD1, HIP1, HIP1R, HSPA8, ITSN1, NECAP1, OCRL, PACSIN2, PICALM, PIK3C2A, RAB5A, REPS1, SGIP1, SH3GL2, SNX9, SYNJ1, SYNJ2, TRIP10, WASL.
VAMP8 is functionally linked, without direction, to [shared input] B2M, HLA-A, HLA-B, HLA-C, HLA-E, HLA-F, HLA-G, HLA-H, PDIA3.